arsonoacetate degradation

Source: MetaCyc pathway diagram

Identifier: P482-PWY

Processes:
1. A + arsenite + H2O => arsenate + H+ + A(H2)
   catalysed by: respiratory arsenate reductase (ArrB, ArrA) (needs or is activated by Mo2+ [outer membrane-bounded periplasmic space], an iron-sulfur cluster [outer membrane-bounded periplasmic space], Zn2+ [outer membrane-bounded periplasmic space]); respiratory arsenate reductase (ArrA, ArrB)
2. arsonoacetate + A(H2) => A + arsenite + acetate
